Ortholog: hairy and enhancer of split related with YRPW motif
KEGG ortholog K09091
Symbol: HEY

Pathways
Notch signaling pathway (map04330)
Human papillomavirus infection (map05165)
Pathways in cancer (map05200)
Breast cancer (map05224)

Functional classification
KEGG Orthology (KO) > Brite Hierarchies > Protein families: genetic information processing > Transcription factors
Transcription factors > Eukaryotic type > Basic helix-loop-helix (bHLH) > Hairy, Hairy/E(SPL)

Genes in model organisms
Homo sapiens (human): HEY1, HEY2, HEYL
Mus musculus (house mouse): Hey1, Hey2, Heyl
Drosophila melanogaster (fruit fly): Hey
Rattus norvegicus (rat): Hey2, Hey1, Heyl
Danio rerio (zebrafish): heyl, hey1, hey2

References
Leimeister C et al. Hey genes: a novel subfamily of hairy- and Enhancer of split related genes specifically expressed during mouse embryogenesis. Mech Dev 85:173-7 (1999) doi:10.1016/S0925-4773(99)00080-5
